NFKB (part 2 of 2)
Homo sapiens, CollecTRI

Content: signed transcription factor to target gene interactions collected from curated and text-mined resources

Repressed targets, continued:
- IGF1 (insulin like growth factor 1): ExTRI, NTNU curated; PMID 15277220, 18719026
- IGF1R (insulin like growth factor 1 receptor): ExTRI, NTNU curated; PMID 17049831, 18178561, 23416929
- IL12B (interleukin 12B): CytReg, DoRothEA-A, ExTRI, NTNU curated, TRRUST; PMID 10657616, 10940886, 11058167, 11509602, 11792125, 12077291, 12517966, 12820969, 14688340, 14976188, 15251981, 15270850 and 20 more
- MYOCD (myocardin): ExTRI, NTNU curated; PMID 18296632, 23702880
- NR1I2 (nuclear receptor subfamily 1 group I member 2): ExTRI, GEREDB; PMID 16608838
- NR3C1 (nuclear receptor subfamily 3 group C member 1): ExTRI, NTNU curated; PMID 10935546, 11381138, 15355994, 15550679, 9792627
- PADI4 (peptidyl arginine deiminase 4): ExTRI, NTNU curated; PMID 24140127
- PCK1 (phosphoenolpyruvate carboxykinase 1): ExTRI, NTNU curated; PMID 10913132, 17456789, 20137375
- PDCD4 (programmed cell death 4): ExTRI, GOA; PMID 24413684, 24676391
- PDK4 (pyruvate dehydrogenase kinase 4): ExTRI, TRRUST; PMID 21625432
- PGR (progesterone receptor): ExTRI, TRRUST; PMID 16339279, 8626413
- PIN1 (peptidylprolyl cis/trans isomerase, NIMA-interacting 1): ExTRI, GEREDB; PMID 16950761, 19458071, 19846884
- PPARA (peroxisome proliferator activated receptor alpha): ExTRI, NTNU curated, TRRUST; PMID 10542237, 20054868
- PPARG (peroxisome proliferator activated receptor gamma): ExTRI, NTNU curated; PMID 12732648, 14646597
- TIMP1 (TIMP metallopeptidase inhibitor 1): ExTRI, TRRUST; PMID 11426939, 14600595, 17012236, 23258989
- TLR9 (toll like receptor 9): ExTRI, NTNU curated, TRRUST; PMID 15294971, 20980631, 25194054
- TRPC6 (transient receptor potential cation channel subfamily C member 6): ExTRI, NTNU curated; PMID 23525112

Targets with no sign in the literature, counted as activated by default (541):
- A2M: ExTRI, TRRUST; PMID 11466367, 1725449, 17487688, 7544888, 9266835
- AANAT: ExTRI; PMID 23284853
- ABCC8: ExTRI; PMID 11438703, 16687394, 17158780, 9712833
- ABCG1: ExTRI; PMID 22683903
- ABL1: ExTRI; PMID 21625221, 7678251
- ABL2: ExTRI; PMID 17312387
- ACKR3: ExTRI; PMID 23352615
- ACP5: ExTRI; PMID 11425859
- ACTB: ExTRI; PMID 24133912
- ADAM12: ExTRI; PMID 20688878
- ADAM17: ExTRI; PMID 16632517
- ADRA1D: ExTRI; PMID 10541434
- AGR2 (anterior gradient 2, protein disulphide isomerase family member): ExTRI; PMID 17333165
- AGTR1 (angiotensin II receptor type 1): ExTRI; PMID 21541973, 24244341
- AGTRAP: ExTRI; PMID 23580760
- AHR (aryl hydrocarbon receptor): ExTRI, GEREDB; PMID 17823304, 24302727
- AKIP1: ExTRI; PMID 21556136, 23604637
- ALB: ExTRI; PMID 20410211
- ALCAM: ExTRI; PMID 21572107
- ALOX5AP (arachidonate 5-lipoxygenase activating protein): DoRothEA-A, ExTRI, HTRI, TRRUST; PMID 15625306, 18945963, 20194722
- AMY2A: ExTRI; PMID 15240830
- ANKRD1: ExTRI; PMID 22085644
- ANKRD2: ExTRI; PMID 20442316
- AP3B1: ExTRI; PMID 1655897, 2595372
- APEX1: ExTRI; PMID 14599768, 18976116, 19101986
- APOA1: ExTRI; PMID 12882972
- APOC3: ExTRI; PMID 11229886, 16771709, 8036173
- APOE: ExTRI; PMID 15181251, 17553793
- APP: ExTRI; PMID 18263584, 9266835, 9361293, 9748493
- APRT: ExTRI; PMID 20077420
- AQP2: ExTRI; PMID 18703515
- AQP5: ExTRI; PMID 20522648, 21973049
- ARHGDIA: ExTRI; PMID 15466361
- ARRB2: ExTRI; PMID 15173580, 19167076
- ATRAID: ExTRI; PMID 17387583
- AVP: ExTRI; PMID 12454009
- BACE1: ExTRI, GOA, TRRUST; PMID 17385716, 18263584, 21329555, 21738321
- BAG1: ExTRI; PMID 20858459
- BAK1: ExTRI; PMID 17991745, 22318685
- BANP: ExTRI; PMID 18981184
- BCL10: ExTRI; PMID 17202357, 18829987, 19709433, 20235165, 22579587
- BCL2L2: ExTRI; PMID 15611130
- BCLAF1: ExTRI; PMID 21454709
- BCR: ExTRI; PMID 12055247
- BDNF: ExTRI, HTRI; PMID 15272146, 17727632, 18226221
- BHLHE40: ExTRI, HTRI; PMID 20018891, 22967044
- BLVRA: ExTRI; PMID 20410444
- BTG1: ExTRI; PMID 16274887
- BTK: ExTRI; PMID 14684844, 18292289, 19290921, 19843184
- BTRC: ExTRI; PMID 16778892, 17950943
- C3: ExTRI; PMID 23168409
- CA2: ExTRI; PMID 16551274, 8647884
- CADM1 (cell adhesion molecule 1): ExTRI; PMID 10497105
- CALCA: ExTRI; PMID 10416616
- CALCB: ExTRI; PMID 17481780
- CALCR: ExTRI; PMID 17949830
- CAMK2D: ExTRI; PMID 23616565
- CAPNS1 (calpain small subunit 1): ExTRI; PMID 20419804
- CARD10: ExTRI; PMID 18952848
- CARD8: ExTRI, TRRUST; PMID 17878386
- CARM1: ExTRI, TRRUST; PMID 19769987, 20462455
- CASP1: ExTRI; PMID 22464733
- CASP14: ExTRI; PMID 18424262
- CASP4 (caspase 4): ExTRI; PMID 12198138, 21530491
- CASP7 (caspase 7): ExTRI; PMID 22464733
- CCL13: ExTRI, TRRUST; PMID 10049733
- CCN1 (cellular communication network factor 1): ExTRI, HTRI; PMID 20018891, 22253074
- CCN3: ExTRI; PMID 22345292
- CCNB2 (cyclin B2): ExTRI; PMID 17452529
- CCNG1: ExTRI; PMID 10223185
- CCR1: ExTRI; PMID 23276697
- CD14: ExTRI; PMID 18180316
- CD200: ExTRI; PMID 19386363
- CD274: ExTRI; PMID 23585913
- CD28: ExTRI, TRRUST; PMID 16365455, 1650350, 7486663
- CD38: ExTRI, TRRUST; PMID 17322278, 18341691, 18384744, 18441094
- CD3E: ExTRI; PMID 16670309
- CD46: ExTRI; PMID 22723832
- CD59 (CD59 molecule (CD59 blood group)): ExTRI; PMID 24338025
- CD69: ExTRI, TRRUST; PMID 10480634, 11981162, 16670309, 23546309, 9580241
- CD74: DoRothEA-A, ExTRI, HTRI, TRRUST; PMID 15034025, 8164652
- CD79B: ExTRI; PMID 15034025
- CD82 (CD82 molecule): ExTRI; PMID 21454613
- CD99: ExTRI; PMID 11369656, 22083306
- CDC25B: ExTRI; PMID 17452529
- CDC42: ExTRI; PMID 12584113
- CDH2: ExTRI; PMID 16132038
- CDK2: ExTRI; PMID 21769424
- CDK9: ExTRI; PMID 12173051
- CDKN1B: ExTRI; PMID 15100294, 22856547
- CDX1: ExTRI; PMID 22749770
- CEBPD: ExTRI; PMID 12736252
- CERT1: ExTRI; PMID 20177069
- CFB: ExTRI; PMID 12193734
- CFH: ExTRI; PMID 19540598
- CHI3L1: ExTRI; PMID 18708058
- CHRNA7: ExTRI; PMID 20926142
- CHST2: ExTRI; PMID 18849568, 22446378
- CISH: ExTRI; PMID 1401924, 16279946, 9520467
- CITED2: ExTRI; PMID 21098220
- CNTF: ExTRI; PMID 23653362
- COQ7: ExTRI; PMID 19390650
- CPNE1: ExTRI; PMID 18212740
- CR2: DoRothEA-A, ExTRI, HTRI, Pavlidis2021, TRRUST; PMID 12444129, 17513763
- CREB3 (cAMP responsive element binding protein 3): ExTRI, TRRUST; PMID 17296613
- CRH: ExTRI; PMID 14711817, 22734038
- CRYGC (crystallin gamma C): ExTRI; PMID 18772140
- CSNK1A1: ExTRI; PMID 19118383
- CTNNB1: ExTRI; PMID 14706452
- CXCL14: ExTRI; PMID 10644332, 10799898, 11295116, 11860704, 12600818, 19807029, 7479086, 8530498
- CXCR1: ExTRI; PMID 17533374
- CYBB: ExTRI, GEREDB; PMID 16407283
- CYLD: ExTRI; PMID 17981138, 22362744
- CYP17A1: ExTRI; PMID 15024051
- CYP1A1: ExTRI, TRRUST; PMID 18078826, 19928584
- CYP2A13: ExTRI; PMID 23884085
- CYP3A7: ExTRI, TRRUST; PMID 11495920, 19928584
- CYP4B1: ExTRI; PMID 15048876
- CYP4F11: ExTRI; PMID 22011441
- DACH1: ExTRI; PMID 18467491
- DBI: ExTRI; PMID 16780951
- DCLK1: ExTRI; PMID 18230685
- DCSTAMP: ExTRI; PMID 17402846
- DDX1: ExTRI; PMID 19058135
- DEFB124: ExTRI; PMID 24955228
- DEK: ExTRI; PMID 16829531
- DIO2: ExTRI; PMID 21068073
- DLGAP5: ExTRI; PMID 21549688
- DLST: ExTRI; PMID 18769160
- DMBT1: ExTRI; PMID 20824812
- DMP1: ExTRI; PMID 17333165, 17546045, 21062982, 21892281
- DUSP1: ExTRI; PMID 18508759
- DVL1: ExTRI; PMID 20628365
- DYNC1H1: ExTRI; PMID 18158642
- E2F1: ExTRI, TRRUST; PMID 16725311
- EBP: ExTRI; PMID 12736252
- ECRG4: ExTRI; PMID 19521989, 20598162
- EDN3: ExTRI; PMID 12388107
- EFHD2: ExTRI; PMID 15051482
- EGF: ExTRI; PMID 15329330, 15798085, 19020743, 21912613, 23383347
- EHF: ExTRI; PMID 18475289
- EIF2AK1: ExTRI; PMID 2157987
- EIF2B5: ExTRI; PMID 14527927
- EIF4H: ExTRI; PMID 23776612
- EIF5A: ExTRI; PMID 24491565
- ELAVL1: ExTRI; PMID 18824170
- EP300: ExTRI; PMID 14662860
- EPHB2: ExTRI; PMID 17312387
- EPO (erythropoietin): ExTRI; PMID 12223449, 16684536
- ERBB2: ExTRI; PMID 15743888, 23346199
- ERVK-6: ExTRI; PMID 16408121
- ERVW-1: ExTRI; PMID 17258784
- ESAM: ExTRI; PMID 8867672
- ETS1: ExTRI; PMID 23933487
- EZR: ExTRI; PMID 22869145
- F2: ExTRI; PMID 10552902, 11463837, 16709572, 19351910
- FABP5 (fatty acid binding protein 5): ExTRI; PMID 20424164
- FCGR1A: ExTRI; PMID 16516295, 9748323
- FCGR2B: ExTRI; PMID 17239241
- FCGRT: DoRothEA-A, ExTRI, HTRI; PMID 17709515, 8289810, 9619918
- FGF16: ExTRI; PMID 20097674
- FGF2: ExTRI; PMID 22323467, 23331079
- FGF7 (fibroblast growth factor 7): ExTRI, TRRUST; PMID 17200110, 9869450
- FGG: ExTRI; PMID 17543500
- FMNL2: ExTRI; PMID 11254551
- FNDC3B (fibronectin type III domain containing 3B): ExTRI; PMID 19472311
- FSCN1: ExTRI; PMID 21937440
- FSTL3: ExTRI; PMID 17395406
- FUS: ExTRI; PMID 11278855
- G0S2 (G0/G1 switch 2): ExTRI, HTRI; PMID 18226221, 19706769
- G6PC1: ExTRI; PMID 15167811
- GADD45G: ExTRI, TRRUST; PMID 23681230
- GAPDH: ExTRI; PMID 17317104
- GCLC: ExTRI, TRRUST; PMID 11233143, 11439094, 15854410, 15878398, 16011481, 18214346, 9374527, 9535746, 9626582
- GDNF: ExTRI, TRRUST; PMID 11072069, 9729303
- GFRA1: ExTRI; PMID 19188437
- GH1: ExTRI; PMID 16214938, 8496601
- GLRX: ExTRI; PMID 21762778
- GNB1L: ExTRI; PMID 20160496
- GPHB5: ExTRI; PMID 19095738
- GRIN1: ExTRI, TRRUST; PMID 15950782
- GRK5: ExTRI; PMID 19008357, 22389501
- GZMB: ExTRI; PMID 12700414
- HACD3: ExTRI; PMID 10747961
- HAMP: ExTRI; PMID 16494782
- HAX1 (HCLS1 associated protein X-1): ExTRI, TRRUST; PMID 19679660
- HCRT: ExTRI; PMID 10608823
- HGF (hepatocyte growth factor): ExTRI; PMID 24569592
- HIF1A: ExTRI, NTNU curated, TRRUST; PMID 17898080, 18393939, 18498249, 19132225, 19414801, 20001745, 20813154, 23185316, 23185615, 24042437
- HINT1: ExTRI; PMID 19089909
- HLA-DRB1: ExTRI; PMID 15964798, 18097593, 18421578, 18778787
- HLA-E: ExTRI; PMID 1423646, 1675604, 1756724, 19665994
- HLA-G: ExTRI; PMID 19758196
- HMGB1: ExTRI; PMID 21617575
- HOXC4: ExTRI; PMID 23178148
- HP: ExTRI; PMID 12846575, 18214346, 20410444
- HPSE2: ExTRI; PMID 17312387
- hsa-miR-143-3p: ExTRI; PMID 19472311
- hsa-miR-224-5p: ExTRI; PMID 23474441, 23988648
- HSD11B1: ExTRI; PMID 24243637
- HSD11B2: ExTRI, NTNU curated, TRRUST; PMID 15659537, 20427719
- HSF1: ExTRI; PMID 10328874
- HSP90AA1: ExTRI; PMID 16483936
- HSP90AB1: ExTRI; PMID 17724475
- HSP90B1: ExTRI; PMID 23776506
- HTRA1: ExTRI; PMID 23982886
- HTT: ExTRI; PMID 22399227
- ICOSLG: ExTRI; PMID 21768353
- IFNA4: ExTRI; PMID 9446577
- IFNAR1: ExTRI; PMID 22083261
- IFNGR2: ExTRI; PMID 16888033
- IFNL2: ExTRI; PMID 24385435
- IFNL3: CytReg, ExTRI; PMID 17785777, 24385435
- IGF2: ExTRI; PMID 11097836, 14508521
- IGF2BP2: ExTRI, TRRUST; PMID 17426251
- IGFBP2: ExTRI; PMID 22869145, 9990287
- IKZF3: ExTRI; PMID 17383641
- IL13: ExTRI; PMID 18931077
- IL1R1: ExTRI; PMID 17681838
- IL21: CytReg, ExTRI, TRRUST; PMID 19617351, 20639489
- IL22RA1: ExTRI; PMID 21286373
- IL2RB: ExTRI; PMID 11602633
- IL3: ExTRI; PMID 11495725
- ILK (integrin linked kinase): ExTRI; PMID 15021910, 19334037, 22345292
- INE1: ExTRI; PMID 19112102
- ING2: ExTRI; PMID 19437536
- ING4: ExTRI; PMID 20534538
- INS: ExTRI; PMID 12859951, 19485892
- INSR: ExTRI; PMID 16322063
- IRAK1: ExTRI; PMID 10075645, 10446393, 9625767
- IRAK2: ExTRI; PMID 10075645, 20937840
- IRAK4: ExTRI; PMID 15084582
- IRF3: ExTRI; PMID 23671700
- ITCH: ExTRI; PMID 23782702
- ITGA2: ExTRI; PMID 9456329
- ITGAX (integrin subunit alpha X): ExTRI, TRRUST; PMID 7678251
- ITGB1: ExTRI; PMID 23576567
- IVL: ExTRI; PMID 16140218
- JAK1 (Janus kinase 1): ExTRI; PMID 22254182
- JUN: ExTRI, GEREDB; PMID 10646503, 12853329, 15009188, 16973595, 17070520, 17310108, 21257959, 8355682
- KAT2B (lysine acetyltransferase 2B): ExTRI; PMID 18714023, 20130956
- KCNA4: ExTRI; PMID 7525574
- KCNH2: ExTRI; PMID 17311278
- KDM1A: ExTRI; PMID 19208907
- KDM2B (lysine demethylase 2B): ExTRI; PMID 21252908
- KEAP1: ExTRI; PMID 20416283
- KIFBP: ExTRI, NTNU curated; PMID 18727915
- KIR3DL1 (killer cell immunoglobulin like receptor, three Ig domains and long cytoplasmic tail 1): ExTRI; PMID 17391980
- KIRREL2: ExTRI; PMID 19703278, 21980157
- KISS1: ExTRI; PMID 11060311
- KIT: ExTRI; PMID 24008320
- KLF4: ExTRI; PMID 21193454
- KLK3: DoRothEA-A, ExTRI, SIGNOR, TFactS, TRRUST; PMID 11909978, 14715080, 15517885, 21541973
- KMT2A: ExTRI; PMID 24054986
- KMT5C (lysine methyltransferase 5C): ExTRI; PMID 21357467
- KNG1: ExTRI; PMID 10501190, 11741294
- KRT15: ExTRI; PMID 15060141
- KRT9: ExTRI; PMID 21402781
- L1CAM: ExTRI; PMID 21210816
- LAMC1: ExTRI; PMID 7864166
- LAMTOR5: ExTRI; PMID 23537647
- LARGE1: ExTRI; PMID 16407283, 20064247, 21081649, 8635688
- LBP: ExTRI; PMID 12438622
- LBR (lamin B receptor): ExTRI; PMID 2104232
- LCK: ExTRI; PMID 9418895
- LCT: ExTRI; PMID 20960709
- LEF1: ExTRI; PMID 17445771
- LEP: ExTRI; PMID 12423202
- LGALS1 (galectin 1): ExTRI, IntAct; PMID 21689853
- LGALS3BP (galectin 3 binding protein): ExTRI; PMID 19017490
- LGALS7B: ExTRI; PMID 23967302
- LIMD2: ExTRI; PMID 20185823
- LIPG: ExTRI; PMID 16177180
- LOX (lysyl oxidase): ExTRI; PMID 19583806
- LRWD1: ExTRI; PMID 23275029
- LTB: CytReg, ExTRI; PMID 15910501, 8786306
- LTBR: ExTRI; PMID 11698466
- LTF: ExTRI; PMID 20155437
- LXN: ExTRI; PMID 8334993
- LY96: ExTRI; PMID 15240737
- LZTS2: ExTRI; PMID 17950943
- MAF: ExTRI; PMID 14688382
- MALT1: ExTRI; PMID 15982633, 17202357
- MAML1: ExTRI; PMID 24473123
- MAP2K1: ExTRI; PMID 10490613, 12600818, 22082983
- MAP2K2: ExTRI; PMID 19359247
- MAP2K3: ExTRI; PMID 20223820
- MAP3K11: ExTRI; PMID 10713178
- MAP3K14: ExTRI; PMID 11497224, 15212763, 17303919, 20735436
- MAP3K7: ExTRI; PMID 14550290
- MAP3K8 (mitogen-activated protein kinase kinase kinase 8): ExTRI; PMID 18831712, 19808956
- MAPK9: ExTRI; PMID 9691914
- MAVS: ExTRI; PMID 19576240
- MCL1: ExTRI, TRRUST; PMID 15677570, 18223231, 18761050, 19303700
- MCM3AP: ExTRI; PMID 15034025
- ME3: ExTRI; PMID 21357467
- MED1: ExTRI; PMID 11981037
- MIR21: ExTRI; PMID 20813833, 22387281
- MME: ExTRI; PMID 20947507
- MMP10: ExTRI; PMID 20064247
- MR1: ExTRI; PMID 15494508
- MSH3: ExTRI; PMID 20926142
- MSR1: ExTRI; PMID 21460221
- MSTN: ExTRI; PMID 24145431
- MSX1: ExTRI; PMID 11518509
- MTDH: ExTRI; PMID 16452207
- MUC5AC: ExTRI, NTNU curated, TRRUST; PMID 19841186, 20818070, 22294049, 24487386
- MYD88: ExTRI; PMID 17531223, 19167076, 20702415
- NAF1: ExTRI, NTNU curated; PMID 15722553
- NANOG: ExTRI; PMID 7576307
- NDRG2 (NDRG family member 2): ExTRI; PMID 22138128
- NFATC1 (nuclear factor of activated T cells 1): ExTRI; PMID 16219537
- NFATC2: ExTRI; PMID 22427656
- NFE2L2: ExTRI; PMID 22901690, 23077289
- NFKB2: ExTRI; PMID 7969113
- NFKBIA: ExTRI, IntAct, TRRUST; PMID 10454561, 11060311, 11310828, 11744993, 11786414, 11981037, 12700242, 12885753, 12920522, 14715080, 15499023, 15735738 and 21 more
- NFKBIB: ExTRI; PMID 16792530
- NFKBID: ExTRI; PMID 16099468, 18081698
- NFKBIE: ExTRI; PMID 15634922
- NFKBIZ: ExTRI, TRRUST; PMID 15522867, 15527973, 16513645, 20220144
- NFYA: ExTRI; PMID 9249061
- NGB: ExTRI; PMID 22239089
- NGF: ExTRI; PMID 10646503, 20399742, 9681439
- NGFR: ExTRI; PMID 10544233
- NKX2-8: ExTRI; PMID 23604637
- NLK: ExTRI; PMID 14720327
- NLRP3: ExTRI; PMID 22569257
- NOTCH1: ExTRI; PMID 24113181
- NOTO: ExTRI; PMID 10329845
- NOX1 (NADPH oxidase 1): ExTRI; PMID 23071493
- NPHS1: ExTRI; PMID 21980157
- NPPA: ExTRI; PMID 17496784
- NPPB: ExTRI, SIGNOR, TRRUST; PMID 15837525
- NQO1 (NAD(P)H quinone dehydrogenase 1): DoRothEA-A, ExTRI, HTRI; PMID 10206277, 18752316, 9058597
- NR1H2: ExTRI; PMID 10675617
- NR4A1: DoRothEA-A, ExTRI, HTRI, NTNU curated; PMID 15964844, 18996961, 20018891
- NR4A2: ExTRI, HTRI, NTNU curated; PMID 11884470, 19923853, 20018891
- NRG1: ExTRI; PMID 18082154
- NTN1: ExTRI; PMID 18692059
- NUDT6: ExTRI; PMID 22323467
- OAT: ExTRI; PMID 7523372
- OGA: ExTRI; PMID 21857970, 23811396
- OLFM4: ExTRI, NTNU curated, TRRUST; PMID 18764868, 19908244
- OLR1: ExTRI, TRRUST; PMID 15001526, 15855339, 16484599
- OPRM1: ExTRI, TRRUST; PMID 18523482, 23485395
- ORAI1 (ORAI calcium release-activated calcium modulator 1): ExTRI; PMID 22031864
- ORM1: ExTRI; PMID 9920738
- OSTM1: ExTRI; PMID 11369700
- P2RY1: ExTRI; PMID 19734210
- PADI1 (peptidyl arginine deiminase 1): ExTRI, HTRI; PMID 20596086
- PAK1: ExTRI; PMID 19610058, 20001745
- PARP1: ExTRI; PMID 15041747
- PCNA (proliferating cell nuclear antigen): ExTRI; PMID 23078099
- PDGFD: ExTRI; PMID 19843519
- PDGFRA: ExTRI; PMID 19648113
- PDGFRB: ExTRI; PMID 19763735
- PDIK1L: ExTRI; PMID 2157987
- PEBP1: ExTRI; PMID 19538137, 22248055
- PECAM1: ExTRI; PMID 10640752
- PEG3 (paternally expressed 3): ExTRI; PMID 9500555
- PELP1 (proline, glutamate and leucine rich protein 1): ExTRI; PMID 15456770
- PENK: ExTRI; PMID 1990263
- PGLYRP2: ExTRI, TRRUST; PMID 16714290
- PHF11: ExTRI; PMID 20421878
- PHF5A: ExTRI; PMID 17632087
- PIAS1: ExTRI; PMID 15657437
- PID1: ExTRI; PMID 23927930
- PIK3C3: ExTRI; PMID 18452580
- PIK3CA: ExTRI; PMID 21659524
- PIK3R1: ExTRI; PMID 15178407, 18452580, 19763735
- PKD1 (polycystin 1, transient receptor potential channel interacting): ExTRI; PMID 7706261
- PKM: ExTRI; PMID 22627140
- PLA2G2A: ExTRI, TRRUST; PMID 11899260, 19850938
- PLA2G4A: ExTRI; PMID 18708082, 21702012
- PLA2G4C: ExTRI; PMID 22082005
- PLCD1: ExTRI; PMID 14550290
- PLCG2: ExTRI; PMID 12459462
- PLD1: ExTRI; PMID 19478552, 23689131
- PLD2: ExTRI; PMID 18084005
- PLIN2: ExTRI; PMID 18854426
- PLK4: ExTRI; PMID 23974100
- PMAIP1: ExTRI; PMID 20160496, 20195489
- PML: ExTRI; PMID 12540841
- POLR2F: ExTRI; PMID 22113271
- POMC: ExTRI; PMID 16921546, 18715881, 23370526
- POU2F1: ExTRI; PMID 8577772
- PPARGC1A: ExTRI; PMID 18974883
- PPM1D: ExTRI; PMID 20007970
- PPP1R14A: ExTRI; PMID 23275439, 25031021
- PPP2R1A: ExTRI; PMID 21889517
- PRDX1: ExTRI; PMID 23185615
- PRDX6: ExTRI; PMID 17382207
- PREB: ExTRI; PMID 7926758
- PRKAA1: ExTRI; PMID 23466342
- PRKAA2 (protein kinase AMP-activated catalytic subunit alpha 2): ExTRI; PMID 20077420
- PRKACA: ExTRI; PMID 22856547
- PRKCA: ExTRI; PMID 15322180, 17007817, 17296604, 22216091
- PRKCB: ExTRI; PMID 17296604
- PRKCD: ExTRI; PMID 12809676
- PRKCE: ExTRI; PMID 18249093, 22849349, 23457043
- PRKCG: ExTRI; PMID 10630630, 10739674, 11521190, 12782181, 15322180, 15345217, 16002075, 18425496, 19667098, 20462637, 22856547, 8523529
- PRKCQ: ExTRI; PMID 11973130, 16252004, 17544292
- PRKD3: ExTRI; PMID 22797919
- PRKG1: ExTRI; PMID 12752437
- PRKN (parkin RBR E3 ubiquitin protein ligase): ExTRI; PMID 21858193
- PRL: ExTRI; PMID 15072545
- PSG6: ExTRI; PMID 11673260
- PSMA5: ExTRI; PMID 8523529
- PSMA6: ExTRI; PMID 11521190
- PTBP2: ExTRI; PMID 16002244
- PTGDR: ExTRI; PMID 18769160
- PTGFR: ExTRI, TRRUST; PMID 16855208
- PTK2: ExTRI; PMID 15157737, 20006625, 21269258
- PTPN1: ExTRI; PMID 18281274, 22580159
- PTPN11: ExTRI; PMID 17950112
- PTPN13: ExTRI, TRRUST; PMID 11696979, 16306044
- PTPRC: ExTRI; PMID 11509614
- PTX3: DoRothEA-A, ExTRI, HTRI; PMID 18042638, 18226221
- PUF60: ExTRI; PMID 11861406
- RAC3: ExTRI; PMID 24918060
- RAPSN: ExTRI; PMID 20720118
- RBBP4: ExTRI; PMID 17244783
- RBM8A: ExTRI; PMID 8794337
- REL: ExTRI; PMID 15345217, 1766669, 19185846
- RELA: ExTRI; PMID 10913132, 10935546, 11507198, 12372417, 15735738, 19324081, 19706766, 20064247, 20137375, 20186924, 20599797, 20617556 and 9 more
- REN: ExTRI, NTNU curated; PMID 14563845, 15857826, 19433777
- RETN: ExTRI; PMID 20506172
- RHD: ExTRI; PMID 19008357
- RNH1: ExTRI; PMID 23474441
- ROCK1 (Rho associated coiled-coil containing protein kinase 1): ExTRI; PMID 18247343
- RPS6KA4 (ribosomal protein S6 kinase A4): ExTRI; PMID 23599020
- RRM2: ExTRI; PMID 11978967
- RSF1: ExTRI; PMID 24566868
- S100A7: ExTRI; PMID 16082188
- S100G: ExTRI; PMID 17825480
- SAT1 (spermidine/spermine N1-acetyltransferase 1): ExTRI; PMID 16262603, 16637064, 16757480
- SECTM1: ExTRI; PMID 21749909
- SELENOS: ExTRI; PMID 21116851
- SERPINE1 (serpin family E member 1): ExTRI, NTNU curated, TRRUST; PMID 10839991, 11757833, 12675842, 15631825, 16279946, 19132225
- SGK1: ExTRI, NTNU curated; PMID 18586672
- SH2D1A (SH2 domain containing 1A): ExTRI; PMID 18832568
- SLC16A1: ExTRI; PMID 17786924, 22184616
- SLC1A3 (solute carrier family 1 member 3): ExTRI; PMID 10727511
- SLC22A4: ExTRI; PMID 17142562
- SLC25A1: ExTRI; PMID 8577772
- SLC25A5: ExTRI; PMID 19088195
- SLC2A1: ExTRI; PMID 18249093
- SLC2A4: ExTRI; PMID 22713545, 22735681, 23167795, 23462193
- SLC31A1: ExTRI; PMID 10049353
- SLC9A2: ExTRI, TRRUST; PMID 11254504, 20722069
- SMAD3: ExTRI; PMID 7532282
- SOCS1: ExTRI; PMID 12193701
- SOD1 (superoxide dismutase 1): ExTRI; PMID 15317858
- SP1: ExTRI; PMID 18769160
- SP2: ExTRI; PMID 18996436
- SP3: ExTRI; PMID 20462637
- SPARC: ExTRI; PMID 18719026
- SPP1: ExTRI; PMID 17227585, 21257959
- SPTAN1: ExTRI; PMID 17082635
- SPTLC2: ExTRI; PMID 21167294
- SQSTM1: ExTRI, TRRUST; PMID 9762895
- SRC (SRC proto-oncogene, non-receptor tyrosine kinase): ExTRI; PMID 15541355, 17495236, 19763735
- SRF: ExTRI; PMID 8455627
- ST3GAL1: ExTRI; PMID 17142966
- ST8SIA1: ExTRI; PMID 16481330, 23626833
- STAT4: ExTRI, TRRUST; PMID 17046972
- STAT5A: ExTRI; PMID 12208876
- STAT5B: ExTRI; PMID 10628751
- STAT6: ExTRI; PMID 9092569
- STMN1: ExTRI; PMID 15034025, 8754803
- SULT1E1: ExTRI; PMID 12757742
- SUMO4: ExTRI; PMID 19222990
- SYTL1: ExTRI; PMID 12137562
- TAB1: ExTRI; PMID 18316610
- TAC4: ExTRI; PMID 19081134
- TACR1: ExTRI; PMID 12594338, 12734344
- TACSTD2: ExTRI; PMID 23610368
- TANK: ExTRI; PMID 15611223, 23201825, 23771139
- TAPBP: ExTRI, TRRUST; PMID 18694960
- TBK1: ExTRI; PMID 15611223, 21612158
- TCEAL7: ExTRI; PMID 19966855
- TEC: ExTRI; PMID 19843184
- TERF1: ExTRI; PMID 23342266
- TERT: ExTRI, TRRUST; PMID 10970902, 12917431, 16460686, 17141225, 18541630, 19649288, 21106948, 21236599, 23379415
- TFAP2A: ExTRI; PMID 11022044, 18996436
- TG: ExTRI; PMID 21649922
- TGFA: ExTRI; PMID 16581947
- TGFBR2: ExTRI; PMID 18053089
- TGM2: ExTRI, NTNU curated; PMID 21156794, 9124352
- THBS1: ExTRI; PMID 23933487
- THOC1: ExTRI; PMID 22952718
- TICAM1: ExTRI; PMID 19167076
- TIMP3: ExTRI; PMID 23078099
- TINF2: ExTRI; PMID 23342266
- TKT: ExTRI; PMID 10489221, 10628751
- TLR10: ExTRI; PMID 21152300
- TLR4: ExTRI; PMID 23402753
- TM9SF2: ExTRI; PMID 10713703
- TNFAIP2: ExTRI; PMID 23975427
- TNFRSF11A: ExTRI; PMID 11500034, 17239241, 19088195
- TNFRSF11B: ExTRI, HTRI; PMID 12364326, 18226221
- TNFRSF18: ExTRI; PMID 18832697
- TNFRSF1A: ExTRI; PMID 20156456
- TNFRSF1B: ExTRI; PMID 21994466
- TNFRSF4: ExTRI; PMID 17641042
- TNFRSF9: ExTRI, TRRUST; PMID 12706838
- TNFSF11: ExTRI; PMID 17371958
- TNFSF12: ExTRI; PMID 9560343
- TNFSF13: ExTRI; PMID 22296504
- TNIP1: ExTRI; PMID 22001530
- TNIP2 (TNFAIP3 interacting protein 2): ExTRI; PMID 21784860
- TNIP3 (TNFAIP3 interacting protein 3): ExTRI, TRRUST; PMID 18081698
- TP53BP1: ExTRI; PMID 10835425
- TP53BP2: ExTRI; PMID 15969767
- TP63: ExTRI; PMID 20052674
- TRADD: ExTRI; PMID 11000250
- TREM1: ExTRI, NTNU curated; PMID 17634956, 22890222
- TREM2: ExTRI; PMID 19625651
- TRIB1: ExTRI; PMID 20018842
- TRIM28: ExTRI; PMID 21810609
- TRPC1 (transient receptor potential cation channel subfamily C member 1): ExTRI, TRRUST; PMID 12855710, 16709572, 17289052
- TSLP: ExTRI, TRRUST; PMID 17213320, 18832669, 21148792, 22270071, 23310954
- TSPOAP1 (TSPO associated protein 1): ExTRI; PMID 14609739, 7905283
- TWF1: ExTRI; PMID 12859951
- TWSG1: ExTRI; PMID 24144353
- U2AF1: ExTRI; PMID 11673260
- UBC (ubiquitin C): ExTRI; PMID 21210816
- UCHL1 (ubiquitin C-terminal hydrolase L1): ExTRI; PMID 21210816
- UCN: ExTRI; PMID 10630405
- UGT1A1: ExTRI; PMID 23130636
- UPK1B (uroplakin 1B): ExTRI; PMID 16354592
- USF2: ExTRI; PMID 20410211
- USP24: ExTRI; PMID 24286619
- VASP: ExTRI; PMID 19690214
- VAV1 (vav guanine nucleotide exchange factor 1): ExTRI; PMID 10713703
- VIP: ExTRI; PMID 16085472
- WDTC1: ExTRI; PMID 16705055
- WT1: ExTRI, TRRUST; PMID 11243407
- WWOX: ExTRI; PMID 19918364
- YY1: ExTRI, NTNU curated, TFactS, TRRUST; PMID 16784892, 17438126
- ZIC2: ExTRI; PMID 14570916
